MNXR192928: reaction in the MetaNetX namespace

Reaction: 1-aminoethenylphosphonate (MNXM1132206) = hydrogen ethanimidoylphosphonate (MNXM1132207)
Mass and charge balanced.

The same reaction in each source database:
- MetaCyc RXN-21173: 1-aminoethenylphosphonate <=> hydrogen ethanimidoylphosphonate
